MNXR141321: reaction in the MetaNetX namespace

Reaction: NADH + H(+) + O2 + L-arginine = N(omega)-hydroxy-L-arginine + NAD(+) + H2O
Mass and charge balanced.

The same reaction in each source database:
- KEGG R10107: L-Arginine + Oxygen + NADH + H+ <=> N(omega)-Hydroxyarginine + NAD+ + H2O
- Rhea 33939: L-arginine + NADH + O2 + H(+) = N(omega)-hydroxy-L-arginine + NAD(+) + H2O
- ModelSEED rxn40008: NADH + O2 + L-Arginine + H+ = H2O + NAD + N-(omega)-Hydroxyarginine
